Pathway figure: AC2-mediated suppression of host defense mechanism
Paper: Targets and Mechanisms of Geminivirus Silencing Suppressor Protein AC2. Karuppannan Veluthambi, et al. Front Microbiol. 2021;12:645419. PMC8062710, F4
Automatic matches of the figure's words to Homo sapiens gene names (unchecked): AN, DRD1, AGO4, ADK, SKP1, CUL1, RBX1, AGO1, C2

Caption: AC2-mediated suppression of host defense mechanism. Activation domain-dependent mechanism: suppression of PTGS by activating the host silencing suppressors (A) Werner’s exonuclease-like 1 (WEL1) by MYMV AC2, (B) calmodulin-like protein by TGMV AC2, and (C) RELATED TO ABI3 and VP1 (RAV2), transcription repression and downregulation of H3K9 histone methyltransferase KRYPTONITE (KYP) by Indian cassava mosaic virus (ICMV) AC2. Activation domain-independent mechanism: (D) The methyl cycle and suppression of PTGS/TGS by inactivating adenosine kinase by TGMV AC2 and BCTV C2. (E) Suppression of PTGS by stabilizing S-adenosyl methionine decarboxylase1 by BSCTV C2. (F) Suppression of TGS by inhibiting KYP enzymatic activity by TGMV and CaLCuV AC2 binding. (G) Suppression mediated by inactivation of SNF1 kinase by TGMV AC2 and BCTV C2. (H) Suppression mediated by elevation of cellular cytokinin levels by TGMV AC2 and C2 of SCTV. (I) Suppression mediated by inhibition of jasmonate signaling pathway by C2 of TYLCSV. (J) Suppression mediated by competitive binding of C2 of TYLCV and PaLCuCNV to ubiquitin.
